woodybactin A, woodybactin B, woodybactin C, woodybactin D biosynthetic gene cluster from Shewanella woodyi ATCC 51908 (MIBiG BGC0002469)

Organism: Shewanella woodyi ATCC 51908 (NCBI taxon 392500)
Biosynthetic class: other
Locus: CP000961.1, positions 825672-832044
Annotation: completeness unknown, quality questionable.

Compounds
woodybactin A: SMILES CCCCCCCC(=O)N(O)CCCC[C@H](NC(=O)CC(O)(CC(=O)O)C(=O)O)C(=O)O; database ids npatlas:NPA031062
woodybactin B: SMILES CC(C)CCCCCC(=O)N(O)CCCC[C@H](NC(=O)CC(O)(CC(=O)O)C(=O)O)C(=O)O; database ids npatlas:NPA031063
woodybactin C: SMILES CCCCCCCCC(=O)N(O)CCCC[C@H](NC(=O)CC(O)(CC(=O)O)C(=O)O)C(=O)O; database ids npatlas:NPA031064
woodybactin D: SMILES CCCCCCCCCC(=O)N(O)CCCC[C@H](NC(=O)CC(O)(CC(=O)O)C(=O)O)C(=O)O; database ids npatlas:NPA031065

Genes, in cluster order
Swoo_0585 (ACA84881.1; 925 aa, + strand): IucA/IucC family protein. predicted role: biosynthetic; domains IucA_IucC
Swoo_0586 (ACA84882.1; 444 aa, + strand): L-lysine 6-monooxygenase (NADPH). predicted role: biosynthetic, additional; EC 1.14.13.59
Swoo_0587 (ACA84883.1; 753 aa, + strand): TonB-dependent receptor. predicted role: transport

References: PMID 31203087